Isoleucine--tRNA ligase, mitochondrial (gene IARS2, UniProt Q9NSE4, HMDBP10675, locus 1q41); also called IleRS, Isoleucine--tRNA ligase, Isoleucyl-tRNA synthetase

Organism: Homo sapiens
Type: enzyme
EC: 6.1.1.5
Location: Mitochondrion matrix
General function: Involved in nucleotide binding
Domains: Anticodon_1 (PF08264), tRNA-synt_1 (PF00133), zf-FPG_IleRS (PF06827)

Reactions
Adenosine triphosphate + Isoleucine + tRNA(Ile) = Adenosine monophosphate + Pyrophosphate + L-isoleucyl-tRNA(Ile) (experimental data)
Adenosine triphosphate + Isoleucine + tRNA(Ile) = Adenosine monophosphate + Pyrophosphate + L-Isoleucyl-tRNA(Ile) (experimental data; R03656)

Associated metabolites
L-Isoleucine (PMID 12783542, 14672940, 17095543, 15663927, 16697013); Adenosine monophosphate; Pyrophosphate; Adenosine triphosphate; Phosphate

Pathways
Aminoacyl-tRNA biosynthesis (map00970)

Gene Ontology
Biological process: regulation of translational fidelity; tRNA aminoacylation for protein translation; isoleucyl-tRNA aminoacylation
Cellular component: mitochondrial matrix
Component: cytoplasm; intracellular part; cell part
Function: isoleucine-trna ligase activity; aminoacyl-trna ligase activity; ligase activity, forming aminoacyl-trna and related compounds; ligase activity, forming carbon-oxygen bonds; ligase activity; atp binding; adenyl ribonucleotide binding; adenyl nucleotide binding; purine nucleoside binding; nucleoside binding; catalytic activity; nucleotide binding; binding
Molecular function: aminoacyl-tRNA editing activity; isoleucine-tRNA ligase activity; ATP binding
Process: cellular macromolecule metabolic process; rna metabolic process; ncrna metabolic process; trna metabolic process; trna aminoacylation; trna aminoacylation for protein translation; macromolecule biosynthetic process; cellular macromolecule biosynthetic process; translation; metabolic process; isoleucyl-trna aminoacylation; biosynthetic process; macromolecule metabolic process

References
PMID 14702039, PMID 15489334, PMID 16710414, PMID 19608861, PMID 17081983